Phosphatidylethanolamine biosynthesis in Myxococcus xanthus (strain DK1622)

Class: Phospholipid metabolism

Sub-pathway: phosphatidylethanolamine from CDP-diacylglycerol
Step 2 of 2: Phosphatidylserine decarboxylase proenzyme, gene psd (MXAN_3724), UniProt Q1D614, EC 4.1.1.65
  a 1,2-diacyl-sn-glycero-3-phospho-L-serine + H(+) = a 1,2-diacyl-sn-glycero-3-phosphoethanolamine + CO2 [RHEA:20828]
  Cofactors: pyruvate
  Location: Cell membrane; Peripheral membrane protein
  Evidence for the pathway: by sequence model
